Organism: Daucus carota (Wild carrot)

Sub-pathway: L-homoserine from L-aspartate
Step 1 of 3: Bifunctional aspartokinase/homoserine dehydrogenase, chloroplastic, UniProt P37142, EC 2.7.2.4, 1.1.1.3
  L-aspartate 4-semialdehyde + NADPH + H(+) => L-homoserine + NADP(+) [RHEA:15761]
  L-aspartate 4-semialdehyde + NADH + H(+) => L-homoserine + NAD(+) [RHEA:15757]
  L-aspartate + ATP => 4-phospho-L-aspartate + ADP [RHEA:23776]
  Cofactors: a metal cation
  Location: Plastid, chloroplast
  Evidence for the pathway: by similarity
Step 3 of 3: Bifunctional aspartokinase/homoserine dehydrogenase, chloroplastic, UniProt P37142, EC 2.7.2.4, 1.1.1.3
  L-aspartate 4-semialdehyde + NADPH + H(+) => L-homoserine + NADP(+) [RHEA:15761]
  L-aspartate 4-semialdehyde + NADH + H(+) => L-homoserine + NAD(+) [RHEA:15757]
  L-aspartate + ATP => 4-phospho-L-aspartate + ADP [RHEA:23776]
  Cofactors: a metal cation
  Location: Plastid, chloroplast
  Evidence for the pathway: by similarity

Pathway: L-methionine biosynthesis via de novo pathway (amino-acid biosynthesis) in Daucus carota (Wild carrot).
